Relations of Homo sapiens SNORA70B in Comparative Toxicogenomics Database, through Pathway Commons

SNORA70B is affected by (+)-catechin [PMID 24763279]; Arsenic [PMID 25304211]; Glyphosate [PMID 28711546]; sunitinib [PMID 31533062]; versicolorin A [PMID 32106047].